Reaction: 2-O-(4-deoxy-beta-L-threo-hex-4-enopyranuronosyl)-alpha-L-rhamnose + H2O = alpha-L-rhamnose + 5-dehydro-4-deoxy-D-glucuronate
Mass and charge balanced.

The same reaction in each source database:
- ModelSEED: H2O + 2-O-(4-deoxy-beta-L-threo-hex-4-enopyranuronosyl)-alpha-L-rhamnopyranose = alpha-L-Rhamnose + 5-keto-4-deoxyuronate

Names: unsaturated rhamnogalacturonyl hydrolase; 2-O-(4-deoxy-beta-L-threo-hex-4-enopyranuronosyl)-alpha-L-rhamnopyranose hydrolase; RXN-12174.c; YesR; YteR
EC numbers: 3.2.1.172 (unsaturated rhamnogalacturonyl hydrolase)
Source identifiers: ModelSEED rxn22501
MetaNetX MNXR176295
